microRNA: hsa-miR-4496
Species: Homo sapiens
Database: miRTarBase
Content: experimentally tested microRNA to target interactions; genes are those of the organism named

Repressed targets with strong evidence (1):
- ABCG2 (ATP binding cassette subfamily G member 2 (JR blood group)): Luciferase reporter assay, Western blot; PMID 28008607

Weak evidence from HITS-CLIP, PMID 19536157 (3):
- MRPL4 (mitochondrial ribosomal protein L4)
- NFASC (neurofascin)
- PAQR7 (progestin and adipoQ receptor family member 7)

Weak evidence from HITS-CLIP, PMID 21572407 (1):
- APOL4 (apolipoprotein L4)

Weak evidence from HITS-CLIP, PMID 23313552 (4):
ATP6V1G1, DHCR24, PIM1, TMEM192

Weak evidence from HITS-CLIP, PMID 23706177 (1):
- DNAJC28 (DnaJ heat shock protein family (Hsp40) member C28)

Weak evidence from HITS-CLIP, PMID 23824327 (8):
- FNBP1L (formin binding protein 1 like)
- HLA-DRB5 (major histocompatibility complex, class II, DR beta 5)
- HSPA12B (heat shock protein family A (Hsp70) member 12B)
- NFAT5 (nuclear factor of activated T cells 5)
- NLRP11 (NLR family pyrin domain containing 11)
- PTBP3 (polypyrimidine tract binding protein 3)
- SLC25A17 (solute carrier family 25 member 17)
- SPATA13 (spermatogenesis associated 13)

Weak evidence from HITS-CLIP, PMID 24906430 (2):
TNIP3 WSCD2

Weak evidence from HITS-CLIP, PMID 27418678 (3):
PRKAR2A, SEZ6, TTC28

Weak evidence from HITS-CLIP, PMID 28735896 (1):
SEMA6D

Weak evidence from PAR-CLIP, PMID 20371350 (16):
FTH1, SLFN11, SEC14L5, GRPEL2, PTGES3L, FAM241A, DIP2A, ARF6, WBP11, SNHG32, KIF5B, DCAF12, RAB32, TPM4, H3-3B, E2F3

Weak evidence from PAR-CLIP, PMID 21572407 (17):
CTTNBP2NL GLO1 HOXA13 HSPA1B KIAA0408 NFIA NUCLEOLIN NUMB PEX11B PGM3 PRR3 RAP1B RNF11 SMU1 YWHAQ ZNF146 ZNF620

Weak evidence from PAR-CLIP, PMID 22012620 (8):
- DLC1 (DLC1 Rho GTPase activating protein)
- FSIP2 (fibrous sheath interacting protein 2)
- RND2 (Rho family GTPase 2)
- RNF213 (ring finger protein 213)
- SHISA9 (shisa family member 9)
- SLC5A3 (solute carrier family 5 member 3)
- YTHDF3 (YTH N6-methyladenosine RNA binding protein F3)
- ZBTB5 (zinc finger and BTB domain containing 5)

Weak evidence from PAR-CLIP, PMID 22100165 (7):
CD274, RAD51B, AMER2, UNC5C, RIOX2, NUP205, MSANTD3

Weak evidence from PAR-CLIP, PMID 22291592 (3):
LGI3, KPNB1, PRLR

Weak evidence from PAR-CLIP, PMID 23446348 (10):
RTN4, AXIN2, SYPL1, FKBP1A, EIF1AX, ENO4, NUP50, DDX3X, TVP23A, ZNFX1

Weak evidence from PAR-CLIP, PMID 23592263 (22):
- CELF1 (CUGBP Elav-like family member 1)
- CRTAP (cartilage associated protein)
- CRY2 (cryptochrome circadian regulator 2)
- DDN (dendrin)
- DYNLL2 (dynein light chain LC8-type 2)
- HLA-DRA (major histocompatibility complex, class II, DR alpha)
- HMGN1 (high mobility group nucleosome binding domain 1)
- HMGXB4 (HMG-box containing 4)
- IFNLR1 (interferon lambda receptor 1)
- KIF3A (kinesin family member 3A)
- KLHL18 (kelch like family member 18)
- LAPTM4A (lysosomal protein transmembrane 4 alpha)
- MKLN1 (muskelin 1)
- MRPS21 (mitochondrial ribosomal protein S21)
- NAA40 (N-alpha-acetyltransferase 40, NatD catalytic subunit)
- PGM2L1 (phosphoglucomutase 2 like 1)
- PPTC7 (protein phosphatase targeting COQ7)
- RAD50 (RAD50 double strand break repair protein)
- RER1 (retention in endoplasmic reticulum sorting receptor 1)
- SOCS5 (suppressor of cytokine signaling 5)
- TMEM43 (transmembrane protein 43)
- YY1 (YY1 transcription factor)

Weak evidence from PAR-CLIP, PMID 24398324 (3):
- PLAGL2 (PLAG1 like zinc finger 2)
- PRICKLE2 (prickle planar cell polarity protein 2)
- SFT2D2 (SFT2 domain containing 2)

Weak evidence from PAR-CLIP, PMID 26701625 (7):
- ADGRL1 (adhesion G protein-coupled receptor L1)
- ACACA (acetyl-CoA carboxylase alpha)
- IQSEC2 (IQ motif and Sec7 domain ArfGEF 2)
- SRSF2 (serine and arginine rich splicing factor 2)
- TJAP1 (tight junction associated protein 1)
- NR6A1 (nuclear receptor subfamily 6 group A member 1)
- SRD5A3 (steroid 5 alpha-reductase 3)

Weak evidence from PAR-CLIP, PMID 27292025 (2):
- MDH2 (malate dehydrogenase 2)
- PHB2 (prohibitin 2)
